Regulation of lactate production at the onset of ischaemia is independent of mitochondrial NADH/NAD+: insights from in silico studies
Regulation of lactate production at the onset of ischaemia is independent of mitochondrial NADH/NAD+: insights from in silico studies. Lufang Zhou, et al. J Physiol. 2005 Dec 15;569(Pt 3):925-937. PMC1464269, F1

This complex network incorporates most key biochemical reactions and pathways involved in cardiac metabolism including glycolysis, pyruvate oxidation, fatty acids oxidation, the tricarboxylic acid (TCA) cycle and oxidative phosphorylation. It also includes species transport across cellular membrane and mitochondrial membrane, as well as proton influx and efflux between mitochondrial matrix and intermembrane space. GLU, glucose; G6P, glucose-6-phosphate; GLY, glycogen; GAP, glyceraldyhe-3-phosphate; BPG, 1,3-bisphosphate-glycerate; PYR, pyruvate; LAC, lactate; TG, triglyceride; GLR, glycerol; FFA, free fatty acid; FAC, fatty acyl-CoA; PCr, phosphocreatine; Cr, creatine; CIT, citrate; α-KG, α-ketoglutarate; SCA, succinyl-CoA; SUC, succinate; MAL, malate; OAA, oxaloacetate; ACoA, acetyl-CoA; bADP, bound ADP; fADP, free ADP; ADO, adenosine.

Possible Homo sapiens genes, matched automatically to the figure's text: CIT, ADO, MAL, TG
